MNXR94719: ADP ribose 2 3 cyclic phosphodiesterase

Reaction: Adenosine 2 phosphate = 2',3'-cyclophospho-AMP + H2O
Not balanced or not checked.
Compounds:
- Adenosine 2 phosphate (MNXM148862; biggM:amp2p)
- 2',3'-cyclophospho-AMP (MNXM2598; chebi:60879), C10H11N5O6P, charge -1, SMILES NC1=NC=NC2=C1N=CN2[C@@H]1O[C@H](CO)[C@H]2OP(=O)([O-])O[C@H]21
- H2O (WATER; mnx:WATER), H2O, charge 0, SMILES [H]O[H]

The same reaction in each source database:
- BiGG 23CAPPD (ADP ribose 2 3 cyclic phosphodiesterase): Adenosine 2  phosphate C10H14N5O7P = H+ + H2O H2O + 2',3'-Cyclic AMP
